Organism: Bacillus subtilis 168
Source: SubtiWiki

Activated targets (23):
Operon ptb-bcd-buk-lpdV-bkdAA-bkdAB-bkdB
  - ptb (BSU_24090), phosphate butyryltransferase: sigma factor
  - bcd (BSU_24080), valine dehydrogenase, isoleucine dehydrogenase, L-leucine dehydrogenase: sigma factor
  - buk (BSU_24070), butyrate kinase: sigma factor
  - lpdV (BSU_24060), 2-oxoisovalerate dehydrogenase (E3 subunit, dihydrolipoamide dehydrogenase): sigma factor
  - bkdAA (BSU_24050), 2-oxoisovalerate dehydrogenase (E1 alpha subunit): sigma factor
  - bkdAB (BSU_24040), 2-oxoisovalerate dehydrogenase (E1 beta subunit): sigma factor
  - bkdB (BSU_24030), 2-oxoisovalerate dehydrogenase (E2 subunit, lipoamide acyltransferase): sigma factor
Operon levD-levE-levF-levG-sacC
  - levD (BSU_27070), fructose-specific PTS, EIIA component: sigma factor
  - levE (BSU_27060), fructose-specific PTS, EII component: sigma factor
  - levF (BSU_27050), fructose-specific PTS, EIIC component: sigma factor
  - levG (BSU_27040), fructose-specific fructose-specific PTS, EIID component: sigma factor
  - sacC (BSU_27030), levanase: sigma factor
Operon acoA-acoB-acoC-acoL
  - acoA (BSU_08060), acetoin dehydrogenase E1 component (TPP-dependent alpha subunit): sigma factor
  - acoB (BSU_08070), acetoin dehydrogenase E1 component (TPP-dependent beta subunit): sigma factor
  - acoC (BSU_08080), acetoin dehydrogenase E2 component (dihydrolipoamide acetyltransferase): sigma factor
  - acoL (BSU_08090), acetoin dehydrogenase E3 component (dihydrolipoamide dehydrogenase): sigma factor
- rocG (BSU_37790), glutamate dehydrogenase: sigma factor
Operon rocD-rocE-rocF
  - rocD (BSU_40340), ornithine transaminase: sigma factor
  - rocE (BSU_40330), amino acid permease: sigma factor
  - rocF (BSU_40320), arginase: sigma factor
Operon rocA-rocB-rocC
  - rocA (BSU_37780), 3-hydroxy-1-pyrroline-5-carboxylate dehydrogenase: sigma factor
  - rocB (BSU_37770), N-carbamoyl-L-ornithine hydrolase: sigma factor
  - rocC (BSU_37760), major transporter for arginine: sigma factor

Regulon: sigL regulon
RNA polymerase sigma-54 factor (sigma-L)
Regulator gene: RNA polymerase sigma-54 factor (sigma-L)
Function: utilization of arginin, acetoin and fructose, required for cold adaptation
Locus: BSU_34200
